Pathway: AMP biosynthesis via salvage pathway
Organism: Sulfurimonas denitrificans (strain ATCC 33889 / DSM 1251) (Thiomicrospira denitrificans (strain ATCC 33889 / DSM 1251))

Class: Purine metabolism

Sub-pathway: AMP from adenine
Step 1 of 1: Adenine phosphoribosyltransferase, gene apt (Suden_1118), UniProt Q30RI5, EC 2.4.2.7
  AMP + diphosphate = 5-phospho-alpha-D-ribose 1-diphosphate + adenine [RHEA:16609]
  Location: Cytoplasm
  Evidence for the pathway: by sequence model
